Members of one enzyme class:

- proton-translocating NAD(P)(+) transhydrogenase. NAD(+) + NADPH + H(+)(in) = NADH + NADP(+) + H(+)(out)
- NADH:ubiquinone reductase (H(+)-translocating). a ubiquinone + NADH + 5 H(+)(in) = a ubiquinol + NAD(+) + 4 H(+)(out)
- ubiquinol oxidase (H(+)-transporting). 2 a ubiquinol + O2 + n H(+)(in) = 2 a ubiquinone + 2 H2O + n H(+)(out)
- caldariellaquinol oxidase (H(+)-transporting). 2 caldariellaquinol + O2 + n H(+)(in) = 2 caldariellaquinone + 2 H2O + n H(+)(out)
- menaquinol oxidase (H(+)-transporting). 2 a menaquinol + O2 + n H(+)(in) = 2 a menaquinone + 2 H2O(in) + n H(+)(out)
- plastoquinol--plastocyanin reductase. 2 oxidized [plastocyanin] + a plastoquinol + 2 H(+)(in) = 2 reduced [plastocyanin] + a plastoquinone + 4 H(+)(out)
- ubiquinol oxidase (electrogenic, proton-motive force generating). 2 a ubiquinol + O2(in) + 4 H(+)(in) = 2 a ubiquinone + 2 H2O(in) + 4 H(+)(out)
- quinol--cytochrome-c reductase. a quinol + 2 Fe(III)-[cytochrome c](out) = a quinone + 2 Fe(II)-[cytochrome c](out) + 2 H(+)(out)
- cytochrome-c oxidase. 4 Fe(II)-[cytochrome c] + O2 + 8 H(+)(in) = 4 Fe(III)-[cytochrome c] + 2 H2O + 4 H(+)(out)
- ferredoxin--quinone oxidoreductase (H(+)-translocating). a plastoquinone + 2 reduced [2Fe-2S]-[ferredoxin] + 6 H(+)(in) = a plastoquinol + 2 oxidized [2Fe-2S]-[ferredoxin] + 4 H(+)(out)
- ferredoxin--NAD(+) oxidoreductase (H(+)-transporting). 2 reduced [2Fe-2S]-[ferredoxin] + NAD(+) + 3 H(+)(in) = 2 oxidized [2Fe-2S]-[ferredoxin] + NADH + 2 H(+)(out)
- succinate dehydrogenase (electrogenic, proton-motive force generating). a quinone + succinate + 2 H(+)(out) = fumarate + a quinol + 2 H(+)(in)

These make up enzyme class EC 7.1.1.-: Translocases > Catalysing the translocation of hydrons > Hydron translocation or charge separation linked to oxidoreductase reactions.
